Relations of Homo sapiens OPLAH in Comparative Toxicogenomics Database, through Pathway Commons
Pathway Commons computed the links between genes from records about chemicals. Many just mean that two genes share a chemical or a treatment in the cited papers.

OPLAH has its expression controlled by NOG [PMID 27188386].
OPLAH is affected by 4,4'-sulfonyldiphenol [PMID 34186270]; Bisphenol B [PMID 34186270]; FR900359 [PMID 37730182]; N(alpha)-methyl-L-tryptophan [PMID 31054353]; Resveratrol [PMID 23557933]; aflatoxin B1 [PMID 20106945, 27153756, 33354967]; aristolochic acid A [PMID 33212167]; belinostat [PMID 27188386]; benzo[a]pyrene [PMID 20106945, 27901495, 32234424]; bisphenol A [PMID 31601247, 34186270]; bisphenol F [PMID 34186270]; cisplatin [PMID 27392435]; cyclosporin A [PMID 19770486, 20106945]; dorsomorphin [PMID 27188386]; fulvestrant [PMID 31601247]; ivermectin [PMID 32959892]; mercury dibromide [PMID 27188386]; p-chloromercuribenzoic acid [PMID 26272509, 27188386]; paracetamol [PMID 29067470, 33387578]; perfluorooctanoic acid [PMID 36326898]; phenylmercury acetate [PMID 26272509, 27188386]; sodium arsenite [PMID 34032870, 37956786]; sulforaphane [PMID 31838189]; sunitinib [PMID 31533062]; temozolomide [PMID 31758290].
OPLAH is affected by urethane [PMID 28818685]; valproic acid [PMID 25979313, 29154799].